staphyloferrin B biosynthesis

Organisms with evidence: Bacillus cereus, Staphylococcus aureus subsp. aureus NCTC 8325, Pantoea agglomerans
Source: MetaCyc
The source copy stores no step order; order and directions below are inferred from shared metabolites.

Identifier: PWY-8008
Pathway class: Siderophore and Metallophore Biosynthesis
Expected taxonomic range: Bacteria

Steps:
1. L-serine + ATP => O-phospho-L-serine + ADP + H+ (EC 2.7.1.225; RXN-19819)
   enzyme: L-serine kinase (ATP) [Bacillus cereus], encoded by sbnI (A0A164L5U2)
   enzyme: L-serine kinase [Staphylococcus aureus subsp. aureus NCTC 8325], encoded by sbnI (SAOUHSC_00083); cofactors: Mg2+
2. O-phospho-L-serine + L-glutamate => N-[(2S)-2-amino-2-carboxyethyl]-L-glutamate + phosphate (EC 2.5.1.140; RXN-18395)
   enzyme: N-(2-amino-2-carboxyethyl)-L-glutamate synthase [Pantoea agglomerans], encoded by ddaA (E2JA26)
   enzyme: N-(2-amino-2-carboxyethyl)-L-glutamate synthase [Bacillus cereus], encoded by zmaU (C0JRG0)
   enzyme: N-(2-amino-2-carboxyethyl)-L-glutamate synthase [Staphylococcus aureus subsp. aureus NCTC 8325], encoded by sbnA (SAOUHSC_00075); cofactors: pyridoxal 5'-phosphate; located in cytosol
3. N-[(2S)-2-amino-2-carboxyethyl]-L-glutamate + NAD+ + H2O => 2-oxoglutarate + L-2,3-diaminopropanoate + NADH + H+ (EC 1.5.1.51; RXN-18393)
   enzyme: N-[(2S)-2-amino-2-carboxyethyl]-L-glutamate dehydrogenase [Bacillus cereus], encoded by zmaV (Q2LCL4)
   enzyme: N-[(2S)-2-amino-2-carboxyethyl]-L-glutamate dehydrogenase [Pantoea agglomerans], encoded by ddaB (E2JA27)
   enzyme: N-[(2S)-2-amino-2-carboxyethyl]-L-glutamate dehydrogenase [Staphylococcus aureus subsp. aureus NCTC 8325], encoded by sbnB (SAOUHSC_00076); located in cytosol
4. ATP + L-2,3-diaminopropanoate + citrate => AMP + diphosphate + 2-[(L-alanin-3-ylcarbamoyl)methyl]-2-hydroxybutanedioate + H+ (EC 6.3.2.54; RXN-19820)
   enzyme: L-2,3-diaminopropanoate--citrate ligase [Staphylococcus aureus subsp. aureus NCTC 8325], encoded by sbnE (SAOUHSC_00079); cofactors: Mg2+
5. 2-[(L-alanin-3-ylcarbamoyl)methyl]-2-hydroxybutanedioate + H+ => 2-[(2-aminoethylcarbamoyl)methyl]-2-hydroxybutanedioate + CO2 (EC 4.1.1.117; RXN-19821)
   enzyme: 2-[(L-alanin-3-ylcarbamoyl)methyl]-2-hydroxybutanedioate decarboxylase [Staphylococcus aureus subsp. aureus NCTC 8325], encoded by sbnH (SAOUHSC_00082)
6. ATP + 2-[(2-aminoethylcarbamoyl)methyl]-2-hydroxybutanedioate + L-2,3-diaminopropanoate => AMP + diphosphate + 2-[(L-alanin-3-ylcarbamoyl)methyl]-3-(2-aminoethylcarbamoyl)-2-hydroxypropanoate + H+ (EC 6.3.2.55; RXN-19822)
   enzyme: 3-(L-alanin-3-ylcarbamoyl)-2-[(2-aminoethylcarbamoyl)methyl]-2-hydroxypropanoate synthase [Staphylococcus aureus subsp. aureus NCTC 8325], encoded by sbnF (SAOUHSC_00080); cofactors: Mg2+
   follows step 3
7. ATP + 2-[(L-alanin-3-ylcarbamoyl)methyl]-3-(2-aminoethylcarbamoyl)-2-hydroxypropanoate + 2-oxoglutarate => AMP + diphosphate + staphyloferrin B + H+ (EC 6.3.2.56; RXN-19823)
   enzyme: staphyloferrin B synthase [Staphylococcus aureus subsp. aureus NCTC 8325], encoded by sbnC (SAOUHSC_00077); cofactors: Mg2+

Genes (11): sbnI, ddaA, zmaU, sbnA, zmaV, ddaB, sbnB, sbnE, sbnH, sbnF, sbnC
